A lipid-related gene of Caenorhabditis elegans (LIPID MAPS Proteome Database).

Similarity: Belongs to the acyl-CoA oxidase family.
GO function: acyl-CoA dehydrogenase activity (IEA); acyl-CoA oxidase activity (IEA); flavin adenine dinucleotide binding (IEA)
GO process: fatty acid beta-oxidation (IEA)
GO component: peroxisome (IDA)
Domains: Acyl-CoA dehydrogenase/oxidase C-terminal; Acyl-CoA dehydrogenase/oxidase, N-terminal; Acyl-CoA dehydrogenase/oxidase, N-terminal and middle domain; Acyl-CoA oxidase; Acyl-CoA oxidase, C-terminal; Acyl-CoA oxidase/dehydrogenase, central domain; Acyl-coenzyme A oxidase, N-terminal

Name of this entry: acox-1, Protein ACOX-1 (Caenorhabditis elegans).